conserved hypothetical protein (PA0979)

Organism: Pseudomonas aeruginosa PAO1
Location: Unknown
General function: transposition, DNA-mediated
Specific function: DNA binding, transposase activity